SREBF1 (sterol regulatory element binding transcription factor 1)
Signalling relations curated in SPIKE. Organism: Homo sapiens.

Upstream: SP1 activates (+) SREBF1 by transcription regulation [Fern?ndez-Alvarez 2008, PMID 18068676]
Interacts with: FAIM2 (IP) [PMID 16713569]; TWIST2 (IP) [PMID 16713569]; ID2 [PMID 10585876]; NR0B1 (IP) [PMID 16713569]; LMNA (IP) [PMID 16713569]; YY1 (IP) [PMID 16713569]; HNF4A [PMID 12855700, 19179483]; ATXN1 (IP) [PMID 16713569]; UBE2I (IP) [PMID 16713569]; SP1 (IP) [PMID 16713569]; ID3 (IP) [PMID 10585876, 16713569]